Organism: Saccharomyces cerevisiae S288C
Source: Saccharomyces Genome Database

Targets (43):
- GAL7 (YBR018C), UDP-glucose:hexose-1-phosphate uridylyltransferase: chromatin immunoprecipitation-chip
- GAL10 (YBR019C), bifunctional UDP-glucose 4-epimerase/aldose 1-epimerase: chromatin immunoprecipitation-chip
- GAL1 (YBR020W), galactokinase: chromatin immunoprecipitation-chip
- MIC12 (YBR262C), Mic12p: microarray RNA expression level
- HMLALPHA2 (YCL067C), homeodomain mating type protein alpha2: microarray RNA expression level
- RPL41B (YDL133C-A), 60S ribosomal protein eL41 RPL41B: microarray RNA expression level
- OST4 (YDL232W), olichyl-diphosphooligosaccharide--protein glycotransferase OST4: microarray RNA expression level
- GAL3 (YDR009W), transcriptional regulator GAL3: chromatin immunoprecipitation-chip
- MRX14 (YDR115W), mitochondrial 54S ribosomal protein bL34m MRX14: microarray RNA expression level
- MTH1 (YDR277C), Mth1p: chromatin immunoprecipitation-chip
- TIM11 (YDR322C-A), F1F0 ATP synthase subunit e: microarray RNA expression level
- RPL27B (YDR471W), 60S ribosomal protein eL27 RPL27B: microarray RNA expression level
- SIT1 (YEL065W), siderophore transporter: microarray RNA expression level
- YEL076C-A, uncharacterized protein: microarray RNA expression level
- RPL23B (YER117W), 60S ribosomal protein uL14 RPL23B: microarray RNA expression level
- RPL29 (YFR032C-A), 60S ribosomal protein eL29 RPL29: microarray RNA expression level
- MF(ALPHA)2 (YGL089C), Mf(Alpha)2p: microarray RNA expression level
- PCL10 (YGL134W), Pcl10p: chromatin immunoprecipitation-chip
- AIM17 (YHL021C), Aim17p: microarray RNA expression level
- CSS1 (YIL169C), Css1p: microarray RNA expression level
- RPS21B (YJL136C), 40S ribosomal protein eS21 RPS21B: microarray RNA expression level
- GLG2 (YJL137C), glycogenin glucosyltransferase GLG2: microarray RNA expression level
- BUD19 (YJL188C), Dubious open reading frame; unlikely to encode a functional protein, based on available experimental and comparative sequence data; not conserved in closely related Saccharomyces species; 88% of ORF overlaps the verified gene RPL39; diploid mutant displays a weak budding pattern phenotype in a systematic assay: microarray RNA expression level
- CYC1 (YJR048W), cytochrome c isoform 1: microarray RNA expression level
- MGM101 (YJR144W), Mgm101p: microarray RNA expression level
- YKL177W: microarray RNA expression level
- STE3 (YKL178C), Ste3p: microarray RNA expression level
- FRE1 (YLR214W), ferric/cupric-chelate reductase: microarray RNA expression level
- SMD2 (YLR275W), mRNA splicing protein SMD2: microarray RNA expression level
- RPL31B (YLR406C), 60S ribosomal protein eL31 RPL31B: microarray RNA expression level
- GAL80 (YML051W), transcription regulator GAL80: chromatin immunoprecipitation-chip
- TSL1 (YML100W), trehalose 6-phosphate synthase/phosphatase complex subunit: microarray RNA expression level
- RPS10B (YMR230W), 40S ribosomal protein eS10 RPS10B: microarray RNA expression level
- MSK1 (YNL073W), lysine--tRNA ligase MSK1: chromatin immunoprecipitation-chip
- MLF3 (YNL074C), Mlf3p: chromatin immunoprecipitation-chip
- PHM7 (YOL084W), Phm7p: microarray RNA expression level
- ENB1 (YOL158C), Enb1p: microarray RNA expression level
- RIO1 (YOR119C), protein kinase RIO1: chromatin immunoprecipitation-chip
- GCY1 (YOR120W), glycerol 2-dehydrogenase (NADP(+)) GCY1: chromatin immunoprecipitation-chip
- RPS10A (YOR293W), 40S ribosomal protein eS10 RPS10A: microarray RNA expression level
- MEK1 (YOR351C), serine/threonine protein kinase MEK1: microarray RNA expression level
- FIT2 (YOR382W), Fit2p: microarray RNA expression level
- FIT3 (YOR383C), Fit3p: microarray RNA expression level

Regulator: GAL4
Regulator gene: YPL248C, galactose-responsive transcription factor GAL4
